A compound

Properties
Formula: C5H8NO5R

Reactions
(3R)-3-[(Carboxylmethyl)amino]fatty acid + 2-Oxoglutarate + Oxygen <=> this compound + Succinate + CO2 (R13012, EC 1.14.11.78)
this compound + 2-Oxoglutarate + Oxygen <=> (3R)-3-Isocyanyl-fatty acid + Succinate + 2 CO2 + 2 H2O (R13013, EC 1.14.11.78)

Name of this compound: (3R)-3-{[Carboxy(hydroxy)methyl]amino}fatty acid
KEGG compound C22517

Comment
Generic compound in reaction hierarchy

Cross-references
PubChem: 497619876
